Pathway figure: Proposed alternative pathway of feto-placental androgen synthesis from 17-hydroxypregnenolone
Paper: Role of a Disordered Steroid Metabolome in the Elucidation of Sterol and Steroid Biosynthesis. Cedric H. L. Shackleton. Lipids. ;47(1):1-12. PMC3564490, F3
Automatic matches of the figure's words to Homo sapiens gene names (unchecked): HSD3B2, POR, CYP17A1, HSD17B3, SRD5A2

Caption: Proposed alternative pathway of feto-placental androgen synthesis from 17-hydroxypregnenolone. The lower-left corner represents the conventional pathway of androgen synthesis requiring sequential side-chain removal, oxidation by 3β, 17-keto reduction by 17βHSD and finally 5α-reduction terminating in DHT. The alternative pathway (upper right corner) starts with the formation of 17-hydroxyprogesterone and its reduction to 5α-pregnane-3α,17α-diol-20-one. In spite of attenuated 17,20-lyse activity due to POR deficiency this steroid can be converted to androsterone and likely on to DHT
